A biochemical reaction

## Equation
2-Hydroxyethylphosphonate + NAD+ <=> Phosphonoacetaldehyde + NADH + H+

## Compounds
* NAD+ (C00003, C21H28N7O14P2)
* NADH (C00004, C21H29N7O14P2)
* H+ (C00080, H)
* Phosphonoacetaldehyde (C03167, C2H5O4P)
* 2-Hydroxyethylphosphonate (C06451, C2H7O4P)

## Substrate-product pairs
* NAD+ / NADH (RC00001)
* Phosphonoacetaldehyde / 2-Hydroxyethylphosphonate (RC00087)

## Pathways
* Phosphonate and phosphinate metabolism (map00440)
* Biosynthesis of various antibiotics (map00998)
* Metabolic pathways (map01100)
* Biosynthesis of secondary metabolites (map01110)

Name of this reaction: 2-hydroxyethylphosphonate:NAD+ oxidoreductase
KEGG reaction R09478

## Enzymes
* phosphonoacetaldehyde reductase (NADH) (EC 1.1.1.309)

## Orthologs
* phosphonoacetaldehyde reductase (phpC, K12904)

## Cross-references
* RHEA: 28081
